EC 1.1.1.50: 3alpha-hydroxysteroid 3-dehydrogenase (Si-specific) (BRENDA) (part 1 of 9)
Synonyms: 3 alpha-hydroxysteroid dehydrogenase, 3 alphaHD, 3-alpha hydroxysteroid dehydrogenase type 3, 3-alpha-HSD, 3alpha-HSD, 3alpha-HSD/CR, 3alpha-HSD3, 3alpha-HSOR, 3alpha-hydroxysteroid dehydrogenase, 3alpha-hydroxysteroid dehydrogenase type 3, 3alpha-hydroxysteroid dehydrogenase/carbonyl reductase, 3alpha-hydroxysteroid oxido-reductase, 3alpha-hydroxysteroid oxidoreductase, 3alpha-hydroxysteroid-5beta-oxidoreductase, 3alpha-OR, 3alpha-oxidoreductase, 3alpha/3beta-hydroxysteroid dehydrogenase, 3alphaHSD, 3HSD, 5alpha-dihydroprogesterone 3alpha-hydroxysteroid oxidoreductase, AKR1C, AKR1C1, AKR1C1-4, AKR1C14, AKR1C17, AKR1C2, AKR1C3, AKR1C4, AKR1C9, aldo-keto reductase 1C2, bile-acid binding protein, chlordecone reductase, DD2, DD21, dihydrodiol dehydrogenase, HSD, HSD28, HSD29, hsdA, HSDH, hydroxyprostaglandin dehydrogenase, More, NAD(P)+-3alpha-hydroxysteroid dehydrogenase, NAD+-dependent 3alpha-HSD, NADP(H)-dependent 3alpha-HSD, NADPH:5alpha-dihydroprogesterone 3alpha-hydroxysteroid oxidoreductase, prostaglandin F2alpha-synthase, Ps3alphaHSD, PT3HSD, sterognost 3alpha dehydrogenase, 3alpha-hydroxy steroid, type 2 3alpha-hydroxysteroid dehydrogenase/type 5 17beta-hydroxysteroid dehydrogenase, type 3 3alpha-hydroxysteroid dehydrogenase, type 5 17beta-hydroxysteroid dehydrogenase, type I 3alpha-HSD
BRENDA pathways: androgen and estrogen metabolism; bile acid biosynthesis, neutral pathway; non-pathway related
KEGG pathways: Aminobenzoate degradation; Benzoate degradation; Chlorocyclohexane and chlorobenzene degradation; Metabolism of xenobiotics by cytochrome P450; Microbial metabolism in diverse environments; Primary bile acid biosynthesis; Steroid hormone biosynthesis
MetaCyc pathways: 11-oxyandrogens biosynthesis; 4-nitrophenol degradation I; allopregnanolone biosynthesis; androgen biosynthesis; backdoor pathway of androgen biosynthesis; benzene degradation I (aerobic); bile acid 7alpha-dehydroxylation; bile acid 7beta-dehydroxylation; bile acid biosynthesis, neutral pathway; bile acids 3-O-epimerization; bile acids 7-O epimerization; digitoxigenin biosynthesis; ecdysone and 20-hydroxyecdysone biosynthesis; estradiol biosynthesis I (via estrone); iso-bile acids biosynthesis I; iso-bile acids biosynthesis II; testosterone and androsterone degradation to androstendione (aerobic)

Protein:
- Eggerthella lenta, Asaccharospora irregularis, Eubacterium sp., Eubacterium sp. VPI 12708, Rattus norvegicus, Pseudomonas putida, Comamonas testosteroni, Mus musculus, Canis lupus familiaris, Homo sapiens, Bos taurus, Pseudomonas sp., Gallus gallus, Digitalis purpurea, Digitalis lanata, Ictalurus punctatus [MacDonald 1979, Mahony 1977, MacDonald 1977, Mallonee 1995, Boutin 1986, Uwajima 1979, Uwajima 1978, Skalhegg 1974, Penning 1985, Ikeda 1984, Hara 1988, Hastings 1981, Jacobi 1977, Nimrod 1975, Inano 1977, Golf 1976, Skalhegg 1975, Jarabak 1960, Squire 1964, Biswas 1997, Campbell 1990, Iyer 1992, Maser 2000, Adachi 1997, Nanjo 1992]
- further papers [Jin 2001, Zhu 2001, Gao 1998, Pawlowski 1991, Sugimoto 1990, Stolz 1987, Seitz 1994, Lindemann 1997, Morikawa 1990, Ueda 2004a, Yee 2004, Lou 2002, Hwang 2005, Kataoka 2006, Jin 2006, Papari-Zareei 2006, Okochi 2006, Steckelbroeck 2006, Yee 2006, Uwai 2008, Cooper 2007, Azzarello 2008, Wang 2008, Stayrook 2008, Meyer 2008]
- further papers [Hidai 2009, Xiong 2009a]
- 1-4 different enzyme isoforms; Homo sapiens [Chetyrkin 2001]
- 4 isozyme AKR1C1-AKR1C4; Homo sapiens [Penning 2003]
- 4 isozymes AKR1C1-4; Homo sapiens [Jin 2003]
- 4 isozymes AKR1C1-AKR1C4; Homo sapiens [Penning 2004]
- NADPH- and NADH-linked 5alpha-dihydroprogesterone 3alpha-hydroxysteroid oxidoreductase activity; Rattus norvegicus [Li 1997, Krause 1980, Karavolas 1993, Bertics 1984]
- female Wistar rats; Rattus norvegicus [Sanai 2007]
- floxglove, NADH-linked 5beta-dihydroprogesterone 3alpha-hydroxysteroid oxidoreductase activity; Digitalis lanata [Stuhlemmer 1996]
- isozyme AKR1C9; Rattus norvegicus [Jin 2003, Heredia 2003, Penning 2003]
- isozymes AKR1C1, AKR1C2, and AKR1C4; Homo sapiens [Usami 2002]
- male rats; Rattus norvegicus [Gao 2002]
- male sprague-dawley rats; Rattus norvegicus [Azzarello 2008]
- srain B-0831; Pseudomonas sp. [Ueda 2004b]
- type 2 isoform; Homo sapiens [Lin 1997]
- type 2 isozyme AKR1C3; Homo sapiens [Yee 2004]
- type 3 isozyme AKR1C2; Homo sapiens [Rizner 2003]
- type III enzyme; Homo sapiens [Trauger 2002]
- AKR1C1 (Q04828); Homo sapiens [Zhang 2014]
- AKR1C1 (Q04828) (4 isozymes AKR1C1-AKR1C4); Homo sapiens [Steckelbroeck 2004a, Steckelbroeck 2004b]
- AKR1C2 (P52895); Homo sapiens [Zhang 2016]
- Akr1c21 (Q91WR5); Mus musculus [Hidai 2009]
- Akr1c9 (P23457); Rattus norvegicus, Rattus norvegicus Sprague-Dawley [Yunes 2015, Wu 2017, Guo 2017]
- hsdA (P80702); Comamonas testosteroni, Comamonas testosteroni ATCC 11996 [Chang 2007, Hoffmann 2007, Hwang 2009, Chang 2009, Xiong 2009b, Chang 2010, Mundaca 2012, Yang 2015, Hwang 2013, Hwang 2017, Hwang 2019]
- PA2142 (Q9I1X3); Pseudomonas aeruginosa [Chen 2015]
- Q59718; Pseudomonas sp., Pseudomonas sp. B-0831 [Nakamura 2006, Shiota 2018]

Reaction and mechanism:
- a 3alpha-hydroxysteroid + NAD(P)+ = a 3-oxosteroid + NAD(P)H + H+ (The overall oxidoreductive reaction comprises the deprotonation of tyrosine, proton abstraction by the tyrosinate anion, and hydride transfer from the hydroxysteroid to NAD+, followed by the release of a proton from the hydroxy group of tyrosine to the solution. The proton transfer to the external base, from Tyr155 to Lys159 via 2'-OH of ribose, with a late transition state is the rate-limiting step, mechanism, overview); Comamonas testosteroni [Chang 2007]
- a 3alpha-hydroxysteroid + NAD(P)+ = a 3-oxosteroid + NAD(P)H + H+ (bi bi ordered mechanism, kinetic analysis, overview); Rattus norvegicus [Cooper 2007]
- a 3alpha-hydroxysteroid + NAD(P)+ = a 3-oxosteroid + NAD(P)H + H+ (enzyme isoforms bind substrate in different ways); Homo sapiens [Lin 1997]
- a 3alpha-hydroxysteroid + NAD(P)+ = a 3-oxosteroid + NAD(P)H + H+ (isozymes AKR1C1 and AKR1C2 are bifunctional enzymes also showing minor 20alpha-hydroxysteroid dehydrogenase activity, EC 1.1.1.149); Homo sapiens [Usami 2002]
- a 3alpha-hydroxysteroid + NAD(P)+ = a 3-oxosteroid + NAD(P)H + H+ (isozymes also performs 17- and 20-ketosteroid reductase and 3alpha-, 17beta- and 20alpha-hydroxysteroid oxidase activities at varying rates); Homo sapiens [Penning 2003]
- a 3alpha-hydroxysteroid + NAD(P)+ = a 3-oxosteroid + NAD(P)H + H+ (ordered bi bi kinetic mechanism, catalytic residues are Y55 and H117); Rattus norvegicus [Heredia 2003]
- a 3alpha-hydroxysteroid + NAD(P)+ = a 3-oxosteroid + NAD(P)H + H+ (ordered bi bi kinetic reaction mechanism with nucleotide cofactor binding first); Pseudomonas sp. [Ueda 2004a]
- a 3alpha-hydroxysteroid + NAD(P)+ = a 3-oxosteroid + NAD(P)H + H+ (rate-limiting step in the reaction is the release of NADH and proton. P185, T188 and the flexible substrate-binding loop are involved in binding with the nucleotide cofactor and with androsterone and are also involved in catalysis, catalytic mechanism, overview); Comamonas testosteroni [Hwang 2013]
- a 3alpha-hydroxysteroid + NAD(P)+ = a 3-oxosteroid + NAD(P)H + H+ (reaction mechanism); Homo sapiens [Trauger 2002]
- a 3alpha-hydroxysteroid + NAD(P)+ = a 3-oxosteroid + NAD(P)H + H+ (steroid binding pocket structure of isozyme AKR1C2); Homo sapiens [Jin 2003]
- a 3alpha-hydroxysteroid + NAD(P)+ = a 3-oxosteroid + NAD(P)H + H+ (steroid binding pocket structure of isozyme AKR1C9); Rattus norvegicus [Jin 2003]
- a 3alpha-hydroxysteroid + NAD(P)+ = a 3-oxosteroid + NAD(P)H + H+ (steroid substrate recognition mechanism by isozymes AKR1C1-AKR1C4, Tyr55 is involved in catalysis, ordered bi bi mechanism); Homo sapiens [Penning 2004]
- a 3alpha-hydroxysteroid + NAD(P)+ = a 3-oxosteroid + NAD(P)H + H+ (the catalytic triad is composed of Ser-114, Tyr-155, and Lys-159, structural analysis and sequence alignment of the short chain dehydrogenase/reductase family); Comamonas testosteroni [Hwang 2005]
- a 3alpha-hydroxysteroid + NAD(P)+ = a 3-oxosteroid + NAD(P)H + H+ (the enzyme shows a sequential ordered reaction mechanism, where NAD+ binds to the enzyme first and NADH leaves last); Rattus norvegicus [Sanai 2007]
- a 3alpha-hydroxysteroid + NAD(P)+ = a 3-oxosteroid + NAD(P)H + H+ (the reduction reaction is slightly preferred by the wild-type enzyme, which is determined by residue Arg276); Rattus norvegicus [Papari-Zareei 2006]

Natural substrates and products:
- AKR1C3 catalyzes androgen, estrogen, and prostaglandin metabolism, AKR1C3 is also involved in cancer development or progression; Homo sapiens [Azzarello 2008]
- AKR1C9 catalyzes androgen, estrogen, and prostaglandin metabolism; Rattus norvegicus [Azzarello 2008]
- belongs to the group of Y'bile acid binders, bile acid metabolizing enzymes; Pseudomonas putida, Rattus norvegicus [Adachi 1997, Stolz 1987]
- broad substrate range; Bos taurus [Nanjo 1992]
- due to inhibition by NADPH, the isozymes acts only as 3-ketosteroid reductases in vivo; Homo sapiens [Steckelbroeck 2004b]
- enzyme inactivates steroid hormones in the liver, regulates 5alpha-dihydrotestosterone levels in the prostate, and forms the neurosteroid allopregnanolone in the CNS; Rattus norvegicus [Penning 2003]
- enzyme inactivates steroid hormones in the liver, regulates 5alpha-dihydrotestosterone levels in the prostate, and forms the neurosteroid allopregnanolone in the CNS, isozymes might be involved in regulation of the levels of active androgens, estrogens, and progestrins; Homo sapiens [Penning 2003]
- enzyme plays a pivotal role in the inactivation of circulating steroid hormones; Rattus norvegicus [Heredia 2003]
- enzyme regulates the occupancy and trans-activation of steroid hormone receptors by interconverting potent hormones with their cognate inactive metabolites; Rattus norvegicus [Jin 2003]
- in vivo the isozymes act predominantly as 3-ketosteroid reductases due to inhibition by NADPH, but significantly produce 3beta-tetrahydrosteroids physiologically important in steroid metabolim, androgen metabolism, overview; Homo sapiens [Steckelbroeck 2004a]
- isozyme AKR1C2 is involved in neurosteroid biosynthesis, while isozyme AKE1C1 eliminates the neurosteroid precursor from the pathway and decreases the neurosteroid concentration in the brain, pathway overview; Homo sapiens [Usami 2002]
- physiological roles of the isozymes AKR1C1-4, overview, enzyme regulates the occupancy and trans-activation of steroid hormone receptors by interconverting potent hormones with their cognate inactive metabolites; Homo sapiens [Jin 2003]
- role of the isozymes in bile acid biosynthesis and steroid metabolism, product profiling, pre-receptor regulation of steroid hormone action, overview; Homo sapiens [Penning 2004]
- the enzyme catalyzes reversibly the oxidoreduction of 3alpha-hydroxyl groups of steroid hormones; Comamonas testosteroni, Comamonas testosteroni ATCC 11996 [Yang 2015]
- the high 3alpha-oxidoreductase activity in the hypothalamus of prepubertal rats is not related to the gonadal or adrenal steroids, the products are found in both prepubertal, mature, and castrated rats, rats with adrenalectomy show elevated enzyme activities, 3alpha-hydroxy progesterone is not related to the regulation of gonadotropin secretion in the male rat; Rattus norvegicus [Gao 2002]
- type 3 isoform in liver virtually identical with bile acid-binding protein; Homo sapiens [Lin 1997]
- type I human hepatic 3alpha-hydroxysteroid dehydrogenase plays a significant role in bile acid biosynthesis, steroid hormone metabolism, and xenobiotic metabolism, the enzyme is regulated by expression level of the liver X receptor alpha, i.e. LXRalpha [NR1H3], a nuclear hormone receptor, predictive response element modeling and whole genome analysis of LXRalpha occupancy sites using ChIP/microarray technology, overview; Homo sapiens [Stayrook 2008]
- 3-hydroxysteroid + NAD(P)+ -> 3-ketosteroid + NAD(P)H; Pseudomonas sp. [Gao 1998]
- 3alpha,5alpha-allopregnenolone + NAD(P)+ <=> 5alpha-dihydroprogesterone + NAD(P)H (i.e. 3alpha,5alpha-tetrahydroprogesterone or 3alpha,5alpha-THP, the enzyme catalyzes the biosynthesis and oxidation of 3alpha,5alpha-reduced neurosteroids as allopregnanolone, which stimulates GABAA receptors, sciatic nerves-induced analgesia results in increased enzyme levels in neuropathic rats, overview); Rattus norvegicus [Meyer 2008]
- 3alpha-hydroxy-5alpha-pregnan-20-one + NADP+ <=> 5alpha-pregnan-3,20-dione + NADPH + H+; Rattus norvegicus [Gao 2002]
- 3alpha-hydroxypregn-4-en-20-one + NADP+ -> pregn-4-en-3,20-dione + NADPH + H+; Rattus norvegicus [Gao 2002]
- 4-pregnen-3alpha,20beta-diol + NAD+ => (20beta)-20-hydroxypregn-4-en-3-one + NADH + H+; Homo sapiens [Steckelbroeck 2004a]
- 5alpha-dihydroprogesterone + 2 NAD(P)H + 2 H+ -> pregnan-3alpha,20beta-diol + 2 NAD(P)+; Homo sapiens [Yee 2004]
- 5alpha-dihydroprogesterone + 2 NADPH + 2 H+ -> pregnan-3alpha,20beta-diol + 2 NADP+; Homo sapiens [Steckelbroeck 2004a]
- 5alpha-dihydroprogesterone + 2 NADPH + 2 H+ <=> pregnan-3alpha,20beta-diol + 2 NADP+ (isozyme AKR1C4); Homo sapiens [Jin 2003]
- 5alpha-dihydroprogesterone + 2 NADPH + 2 H+ <=> pregnan-3alpha,20beta-diol + 2 NADP+ (isozyme AKR1C9); Rattus norvegicus [Jin 2003]
- 5alpha-dihydroprogesterone + 2 NADPH + 2 H+ => pregnan-3alpha,20beta-diol + 2 NADP+ (in the prostate: forward reaction by type 2 isozyme AKR1C3, reverse reaction by type 3 isozyme AKR1C2); Homo sapiens [Penning 2004]
- 5alpha-dihydroprogesterone + 2 NADPH + 2 H+ => pregnan-3alpha,20beta-diol + 2 NADP+ (inactivation of the potent androgen, 3alpha(beta)-hydroxysteroid oxidoreductase activity); Homo sapiens [Steckelbroeck 2004a]
- 5alpha-dihydroprogesterone + NADPH + H+ -> 3alpha,5alpha-3-hydroxypregnan-20-one + NADP+ (last step in neurosteroid allopregnanolone biosynthesis); Homo sapiens [Trauger 2002]
- 5alpha-dihydroprogesterone + NADPH + H+ <=> 3alpha,5alpha-3-hydroxypregnan-20-one + NADP+ (in the CNS: both reaction directions by type 3 isozyme AKR1C2); Homo sapiens [Penning 2004]
- 5alpha-dihydrotestosterone + NAD(P)H + H+ -> 5alpha-androstane-3alpha,17beta-diol + NAD(P)+; Pseudomonas sp. [Nakamura 2006]
- 5alpha-dihydrotestosterone + NAD(P)H + H+ <=> 5alpha-androstane-3alpha,17beta-diol + NAD(P)+; Rattus norvegicus, Homo sapiens [Penning 1985, Zhu 2001]
- 5alpha-dihydrotestosterone + NAD(P)H + H+ <=> 5alpha-androstane-3alpha,17beta-diol + NAD(P)+ (NADH-linked, particulate enzyme prefers oxidative reaction, while the NADPH-linked, cytosolic enzyme prefers the reductive reaction); Rattus norvegicus [Li 1997]
- 5alpha-dihydrotestosterone + NAD(P)H + H+ <=> 5alpha-androstane-3alpha,17beta-diol + NAD(P)+ (discussion of physiological role); Rattus norvegicus, Homo sapiens [Hastings 1981, Biswas 1997]
- 5alpha-dihydrotestosterone + NADH <=> 3alpha-androstanediol + NAD+ (reaction direction is regulated by the NAD+:NADPH relation in the cell); Homo sapiens [Rizner 2003]
- 5alpha-dihydrotestosterone + NADPH + H+ -> 5alpha-androstan-3alpha,17beta-diol + NADP+; Rattus norvegicus [Wu 2017]
- 5alpha-dihydrotestosterone + NADPH + H+ -> 5alpha-androstan-3alpha,17beta-diol + NADP+ (inactivation of the potent androgen in human prostate, fluorometric activity measurement in intact cells, overview); Homo sapiens [Yee 2006]
- 5alpha-dihydrotestosterone + NADPH + H+ <=> 5alpha-androstane-3alpha,17beta-diol + NADP+; Homo sapiens [Zhang 2014, Zhang 2016]
- 5alpha-dihydrotestosterone + NADPH + H+; comment, then products: inactivation of the potent androgen in human prostate 5alpha-androstan-3alpha,17beta-diol + NADP+; Homo sapiens [Jin 2006]
- 5alpha-dihydrotestosterone + NADPH -> 5alpha-androstane-3alpha,17beta-diol + NADP+; Rattus norvegicus [Papari-Zareei 2006]

References:
[MacDonald 1979] MacDonald, I.A.; Jellett, J.F.; Mahony, D.E.; Holdeman, L.V. Bile salt 3alpha- and 12alpha-hydroxysteroid dehydrogenases from Eubacterium lentum and related organisms (1979), Appl. Environ. Microbiol., 37, 992-1000.
[Mahony 1977] Mahony, D.E.; Meier, C.E.; MacDonald, I.A.; Holdeman, L.V. Bile salt degradation by nonfermentative clostridia (1977), Appl. Environ. Microbiol., 34, 419-423.
[MacDonald 1977] MacDonald, I.A.; Mahony, D.E.; Jellet, J.F.; Meier, C.E. NAD-dependent 3alpha- and 12alpha-hydroxysteroid dehydrogenase activities from Eubacterium lentum ATCC no. 25559 (1977), Biochim. Biophys. Acta, 489, 466-476.
[Mallonee 1995] Mallonee, D.H.; Lijewski, M.A.; Hylemon, P.B. Expression in Escherichia coli and characterization of a bile acid-inducible 3alpha-hydroxysteroid dehydrogenase from Eubacterium sp. strain VPI 12708 (1995), Curr. Microbiol., 30, 259-263.
[Boutin 1986] Boutin, J.A.; Shikita, M.; Talalay, P. Rat liver microsomal 3alpha-hydroxysteroid dehydrogenase and dihydrodiol dehydrogenase: solubilization, separation and partial purification (1986), Biochem. Biophys. Res. Commun., 135, 795-801.
[Uwajima 1979] Uwajima, T.; Terada, O. Properties of crystalline 3alpha-hydroxysteroid dehydrogenase from Pseudomonas putida (1979), Agric. Biol. Chem., 43, 1521-1528.
[Uwajima 1978] Uwajima, T.; Takayama, K.; Terada, O. Production, purification and crystallization of a 3alpha-hydroxysteroid dehydrogenase of Pseudomonas putida (1978), Agric. Biol. Chem., 42, 1577-1583.
[Skalhegg 1974] Skalhegg, B.A. On the 3alpha-hydroxysteroid dehydrogenase from Pseudomonas testosteroni. Purification and properties (1974), Eur. J. Biochem., 46, 117-125.
[Penning 1985] Penning, T.M.; Sharp, R.B.; Krieger, N.R. Purification and properties of 3alpha-hydroxysteroid dehydrogenase from rat brain cytosol. Inhibition by nonsteroidal anti-inflammatory drugs and progestins (1985), J. Biol. Chem., 260, 15266-15272.
[Ikeda 1984] Ikeda, M.; Hattori, H.; Ikeda, N.; Hayakawa, S.; Ohmori, S. Purification and characterization of the multiple forms of 3alpha-hydroxysteroid dehydrogenase in rat liver cytosol (1984), Hoppe-Seyler's Z. Physiol. Chem., 365, 377-391.
[Hara 1988] Hara, A.; Inoue, Y.; Nakagawa, M.; Naganeo, F.; Sawada, H. Purification and characterization of NADP+-dependent 3alpha-hydroxysteroid dehydrogenase from mouse liver cytosol (1988), J. Biochem., 103, 1027-1034.
[Hastings 1981] Hastings, C.; Hansson, V. Kinetic properties of the soluble 3alpha-hydroxysteroid dehydrogenase from rat testis and epididymis (1981), J. Steroid Biochem., 14, 705-711.
[Jacobi 1977] Jacobi, G.H.; Moore, R.J.; Wilson, J.D. Characterization of the 3alpha-hydroxysteroid dehydrogenase of dog prostate (1977), J. Steroid Biochem., 8, 719-723.
[Nimrod 1975] Nimrod, A.; Lamprecht, S.A.; Lindner, H.R. Separation and characterization of two 3-hydroxysteroid oxidoreductases from the soluble fraction of rat ovarian cells (1975), J. Steroid Biochem., 6, 1205-1209.
[Inano 1977] Inano, H.; Hayashi, S.; Tamaoki, B. Prostate 3alpha-hydroxysteroid dehydrogenase: its partial purification and properties (1977), J. Steroid Biochem., 8, 41-46.
[Golf 1976] Golf, S.W.; Graef, V.; Nowotny, E. Solubilization and purification of a 3alpha-hydroxysteroid dehydrogenase in rat liver microsomes (1976), Hoppe-Seyler's Z. Physiol. Chem., 357, 35-40.
[Skalhegg 1975] Skalhegg, B.A. 3alpha-Hydroxysteroid dehydrogenase from Pseudomonas testosteroni: kinetic properties with NAD and its thionicotinamide analogue (1975), Eur. J. Biochem., 50, 603-609.
[Jarabak 1960] Jarabak, J.; Talalay, P. Stereospecificity of hydrogen transfer by pyridine nucleotide-linked hydroxysteroid dehydrogenase (1960), J. Biol. Chem., 235, 2147-2151.
[Squire 1964] Squire, P.G.; Dehlin, S.; Porath, J. Physical and chemical characterization of hydroxysteroid dehydrogenases from Pseudomonas testosteroni (1964), Biochim. Biophys. Acta, 89, 409-421.
[Biswas 1997] Biswas, M.G.; Russel, D.W. Expression cloning and characterization of oxidative 17beta- and 3alpha-hydroxysteroid dehydrogenase from rat and human prostate (1997), J. Biol. Chem., 272, 15959-15966.
[Chetyrkin 2001] Chetyrkin, S.V.; Belyaeva, O.V.; Gough, W.H.; Kedishvili, N.Y. Characterization of a novel type of human microsomal 3alpha-hydroxysteroid dehydrogenase (2001), J. Biol. Chem., 276, 22278-22286.
[Campbell 1990] Campbell, J.S.; Karavolas, H.J. Purification of the NADPH:5alpha-dihydroxyprogesterone 3alpha-hydroxysteroid oxidoreductase from female rat pituitary cytosol (1990), J. Steroid Biochem. Mol. Biol., 37, 215-222.
[Iyer 1992] Iyer, R.B.; Binstock, J.M.; Schwartz, I.S.; Gordon, G.G.; Weinstein, B.I.; Southern, A.L. Purification and properties of human hepatic 3alpha-hydroxysteroid dehydrogenase (1992), J. Steroid Biochem. Mol. Biol., 43, 343-349.
[Maser 2000] Maser, E.; Mobus, E.; Xiong, G. Functional expression, purification, and characterization of 3alpha-hydroxysteroid dehydrogenase/Carbonyl reductase from Comamonas testosteroni (2000), Biochem. Biophys. Res. Commun., 272, 622-628.
[Lin 1997] Lin, H.K.; Jez, J.M.; Schlegel, B.P.; Peehl, D.M.; Pachter, J.A.; Penning, T.M. Expression and characterization of recombinant type 2: 3alpha-hydroxysteroid dehydrogenase (HSD) from human prostate: demonstration of bifunctional 3alpha/17beta-HSD activity and cellular distribution (1997), Mol. Endocrinol., 11, 1971-1984.
[Adachi 1997] Adachi, O.; Toyama, H.; Matsushita, K. Purification and properties of 3alpha-hydroxysteroid dehydrogenase from Pseudomonas putida (1997), Biosci. Biotechnol. Biochem., 61, 131-137.
[Nanjo 1992] Nanjo, H.; Terada, T.; Umemura, T.; Nishinaka, T.; Mizoguchi, T.; Nishihara, T. Characterization of bovine liver cytosolic 3alpha-hydroxysteroid dehydrogenase and its aldo-keto reductase activity (1992), Int. J. Biochem., 24, 815-820.
[Jin 2001] Jin, Y.; Stayrook, S.E.; Albert, J.H.; Palackal, N.T.; Penning, T.M.; Lewis, M. Crystal structure of human type III 3alpha-hydroxysteroid dehydrogenase/bile acid binding protein complexed with NADP(+) and ursodeoxycholate (2001), Biochemistry, 40, 10161-10168.
[Zhu 2001] Zhu, D.W.; Cantin, L.; Nahoum, V.; Rehse, P.; Luu-The, V.; Labrie, F.; Breton, R.; Lin S.X. Crystallization and preliminary X-ray crystallographic analysis of the human type 3 3alpha-hydroxysteroid dehydrogenase at 1.8 A resolution (2001), Acta Crystallogr. Sect. D, 57, 589-591.
[Gao 1998] Gao, X.; Liu, J.; Li, G. Purification and properties of 3alpha-hydroxysteroid dehydrogenase and 3-keto-5beta-steroid-DELTA4-dehydrogenase (1998), Ann. N. Y. Acad. Sci., 864, 383-392.
[Pawlowski 1991] Pawlowski, J.; Huizinga, M.; Penning, T.M. Isolation and partial characterization of a full length cDNA clone for 3alpha-hydroxysteroid dehydrogenase: a potential target enzyme for nonsteroidal anti.inflammatory drugs (1991), Agents Actions, 34, 289-293.
[Sugimoto 1990] Sugimoto, Y.; Ohta, Y.; Morikawa, T.; Yamashita, T.; Yoshida, M.; Tamaoki, B. In vitro metabolism of testosterone on hepatic tissue of chicken (Gallus domesticus) (1990), J. Steroid Biochem., 35, 271-279.
[Stolz 1987] Stolz, A.; Takikawa, H.; Sugiyama, Y.; Kuhlenkamp, J.; Kaplowitz, N. 3alpha-hydroxysteroid dehydrogenase activity of the Y'bile acid binders in rat liver cytosol. Identification, kinetics, and physiologic significance (1987), J. Clin. Invest., 79, 427-434.
[Li 1997] Li, X.; Bertics, P.J.; Karavolas, H.J. Regional distribution of cytosolic and particulate 5alpha-dihydroprogesterone 3alpha-hydroxysteroid oxidoreductases in female rat brain (1997), J. Steroid Biochem. Mol. Biol., 60, 311-318.
[Krause 1980] Krause, J.E.; Karavolas, H.J. Subcellular location of hypothalamic progesterone metabolizing enzymes and evidence for distinct NADH- and NADPH-linked 3alpha-hydroxysteroid oxidoreductase activities (1980), J. Steroid Biochem., 13, 271-280.
[Karavolas 1993] Karavolas, H.J.; Hodges, D.R. Changes in pituitary, hypothalamic and brain progestin-metabolizing enzyme activities during lactation (1993), J. Steroid Biochem. Mol. Biol., 44, 299-303.
[Seitz 1994] Seitz, H.U.; Gaertner, D.E. Enzymes in cardenolide-accumulating shoot cultures of Digitalis purpurea (1994), Plant Cell Tissue Organ Cult., 38, 337-344.
[Bertics 1984] Bertics, P.J.; Edman, C.F.; Karavolas, H.J. Potent inhibition of the hypothalamic progesterone 5alpha-reductase by a 5alpha-dihydroprogesterone analog (1984), J. Biol. Chem., 259, 107-111.
[Stuhlemmer 1996] Stuhlemmer, U.; Kreis, W. Cardenolide formation and activity of pregnane-modifying enzymes in cell suspension cultures, shoot cultures and leaves of Digitalis lanata (1996), Plant Physiol. Biochem., 34, 85-91.
[Lindemann 1997] Lindemann, P.; Luckner, M. Biosynthesis of pregnane derivatives in somatic embryos of Digitalis lanata (1997), Phytochemistry, 46, 507-513.
[Morikawa 1990] Morikawa, T.; Tamaoki, B. Purification and characterization of 3alpha-hydroxysteroid dehydrogenase from chicken hepatic cytosol (1990), J. Steroid Biochem. Mol. Biol., 37, 569-574.
[Ueda 2004a] Ueda, S.; Oda, M.; Imamura, S.; Ohnishi, M. Kinetic study of the enzymatic cycling reaction conducted with 3alpha-hydroxysteroid dehydrogenase in the presence of excessive thio-NAD+ and NADH (2004), Anal. Biochem., 332, 84-89.
[Trauger 2002] Trauger, J.W.; Jiang, A.; Stearns, B.A.; LoGrasso, P.V. Kinetics of allopregnanolone formation catalyzed by human 3alpha-hydroxysteroid dehydrogenase type III (AKR1C2) (2002), Biochemistry, 41, 13451-13459.
[Usami 2002] Usami, N.; Yamamoto, T.; Shintani, S.; Ishikura, S.; Higaki, Y.; Katagiri, Y.; Hara, A. Substrate specificity of human 3(20)alpha-hydroxysteroid dehydrogenase for neurosteroids and its inhibition by benzodiazepines (2002), Biol. Pharm. Bull., 25, 441-445.
[Jin 2003] Jin, Y.; Cooper, W.C.; Penning, T.M. Examination of the differences in structure-function of human and rat 3alpha-hydroxysteroid dehydrogenase (2003), Chem. Biol. Interact., 143-144, 383-392.
[Heredia 2003] Heredia, V.V.; Kruger, R.G.; Penning, T.M. Steroid-binding site residues dictate optimal substrate positioning in rat 3alpha-hydroxysteroid dehydrogenase (3alpha-HSD or AKR1C9) (2003), Chem. Biol. Interact., 143-144, 393-400.
[Rizner 2003] Rizner, T.L.; Lin, H.K.; Peehl, D.M.; Steckelbroeck, S.; Bauman, D.R.; Penning, T.M. Human type 3 3alpha-hydroxysteroid dehydrogenase (aldo-keto reductase 1C2) and androgen metabolism in prostate cells (2003), Endocrinology, 144, 2922-2932.
[Yee 2004] Yee, D.J.; Balsanek, V.; Sames, D. New tools for molecular imaging of redox metabolism: development of a fluorogenic probe for 3a-hydroxysteroid dehydrogenases (2004), J. Am. Chem. Soc., 126, 2282-2283.
[Steckelbroeck 2004a] Steckelbroeck, S.; Jin, Y.; Gopishetty, S.; Oyesanmi, B.; Penning, T.M. Human cytosolic 3alpha-hydroxysteroid dehydrogenases of the aldo-keto reductase superfamily display significant 3beta-hydroxysteroid dehydrogenase activity: implications for steroid hormone metabolism and action (2004), J. Biol. Chem., 279, 10784-10795.
[Ueda 2004b] Ueda, S.; Oda, M.; Imamura, S.; Ohnishi, M. Steady-state kinetic properties of 3alpha-hydroxysteroid dehydrogenase from Pseudomonas sp. B-0831: Steroid substrate specificity and nucleotide cofactor dependency (2004), J. Biol. Macromol., 4, 23-28.
[Gao 2002] Gao, C.Q.; Dhooge, W.S.; Kaufman, J.M.; Weyne, J.J.; Eechaute, W.P. Hypothalamic 5alpha-reductase and 3alpha-oxidoreductase activity in the male rat (2002), J. Steroid Biochem. Mol. Biol., 80, 91-98.
[Lou 2002] Lou, Z.; Johnson, J.V.; James, M.O. Intestinal and hepatic microsomal metabolism of testosterone and progesterone by a 3alpha-hydroxysteroid dehydrogenase to the 3alpha-hydroxy derivatives in the channel catfish, Ictalurus punctatus (2002), J. Steroid Biochem. Mol. Biol., 82, 413-424.
[Penning 2003] Penning, T.M.; Jin, Y.; Heredia, V.V.; Lewis, M. Structure-function relationships in 3alpha-hydroxysteroid dehydrogenases: a comparison of the rat and human isoforms (2003), J. Steroid Biochem. Mol. Biol., 85, 247-255.
[Penning 2004] Penning, T.M.; Jin, Y.; Steckelbroeck, S.; Lanisnik Rizner, T.; Lewis, M. Structure-function of human 3alpha-hydroxysteroid dehydrogenases: genes and proteins (2004), Mol. Cell. Endocrinol., 215, 63-72.
[Steckelbroeck 2004b] Steckelbroeck, S.; Jin, Y.; Oyesanmi, B.; Kloosterboer, H.J.; Penning, T.M. Tibolone is metabolized by the 3alpha/3beta-hydroxysteroid dehydrogenase activities of the four human isozymes of the aldo-keto reductase 1C subfamily: Inversion of stereospecificity with a DELTA5(10)-3-ketosteroid (2004), Mol. Pharmacol., 66, 1702-1711.
[Hwang 2005] Hwang, C.; Chang, Y.; Hsu, C.; Hsu, H.; Li, C.; Pon, H. Mechanistic roles of Ser-114, Tyr-155, and Lys-159 in 3alpha-hydroxysteroid dehydrogenase/carbonyl reductase from Comamonas testosteroni (2005), J. Biol. Chem., 280, 3522-3528.
[Kataoka 2006] Kataoka, S.; Nakamura, S.; Ohkubo, T.; Ueda, S.; Uchiyama, S.; Kobayashi, Y.; Oda, M. Crystallization and preliminary X-ray analysis of the complex of NADH and 3alpha-hydroxysteroid dehydrogenase from Pseudomonas sp. B-0831 (2006), Acta Crystallogr. Sect. F, 62, 569-571.
[Jin 2006] Jin, Y.; Penning, T.M. Multiple steps determine the overall rate of the reduction of 5alpha-dihydrotestosterone catalyzed by human type 3 3alpha-hydroxysteroid dehydrogenase: implications for the elimination of androgens (2006), Biochemistry, 45, 13054-13063.
[Papari-Zareei 2006] Papari-Zareei, M.; Brandmaier, A.; Auchus, R.J. Arginine 276 controls the directional preference of AKR1C9 (rat liver 3alpha-hydroxysteroid dehydrogenase) in human embryonic kidney 293 cells (2006), Endocrinology, 147, 1591-1597.
[Nakamura 2006] Nakamura, S.; Oda, M.; Kataoka, S.; Ueda, S.; Uchiyama, S.; Yoshida, T.; Kobayashi, Y.; Ohkubo, T. Apo- and holo-structures of 3alpha-hydroxysteroid dehydrogenase from Pseudomonas sp. B-0831. Loop-helix transition induced by coenzyme binding (2006), J. Biol. Chem., 281, 31876-31884.
[Okochi 2006] Okochi, M.; Nakagawa, I.; Kobayashi, T.; Hayashi, S.; Furusaki, S.; Honda, H. Enhanced activity of 3alpha-hydroxysteroid dehydrogenase by addition of the co-solvent 1-butyl-3-methylimidazolium (l)-lactate in aqueous phase of biphasic systems for reductive production of steroids (2006), J. Biotechnol., 128, 376-382.
[Steckelbroeck 2006] Steckelbroeck, S.; Oyesanmi, B.; Jin, Y.; Lee, S.H.; Kloosterboer, H.J.; Penning, T.M. Tibolone metabolism in human liver is catalyzed by 3alpha/3beta-hydroxysteroid dehydrogenase activities of the four isoforms of the aldo-keto reductase (AKR)1C subfamily (2006), J. Pharmacol. Exp. Ther., 316, 1300-1309.
[Yee 2006] Yee, D.J.; Balsanek, V.; Bauman, D.R.; Penning, T.M.; Sames, D. Fluorogenic metabolic probes for direct activity readout of redox enzymes: Selective measurement of human AKR1C2 in living cells (2006), Proc. Natl. Acad. Sci. USA, 103, 13304-13309.
[Sanai 2007] Sanai, M.; Endo, S.; Matsunaga, T.; Ishikura, S.; Tajima, K.; El-Kabbani, O.; Hara, A. Rat NAD+-dependent 3alpha-hydroxysteroid dehydrogenase (AKR1C17): a member of the aldo-keto reductase family highly expressed in kidney cytosol (2007), Arch. Biochem. Biophys., 464, 122-129.
[Uwai 2008] Uwai, K.; Konno, N.; Yasuta, Y.; Takeshita, M. Electronic effects of para-substitution on acetophenones in the reaction of rat liver 3alpha-hydroxysteroid dehydrogenase (2008), Bioorg. Med. Chem., 16, 1084-1089.
[Cooper 2007] Cooper, W.C.; Jin, Y.; Penning, T.M. Elucidation of a complete kinetic mechanism for a mammalian hydroxysteroid dehydrogenase (HSD) and identification of all enzyme forms on the reaction coordinate: the example of rat liver 3alpha-HSD (AKR1C9) (2007), J. Biol. Chem., 282, 33484-33493.
[Chang 2007] Chang, Y.H.; Chuang, L.Y.; Hwang, C.C. Mechanism of proton transfer in the 3alpha-hydroxysteroid dehydrogenase/carbonyl reductase from Comamonas testosteroni (2007), J. Biol. Chem., 282, 34306-34314.
[Hoffmann 2007] Hoffmann, F.; Sotriffer, C.; Evers, A.; Xiong, G.; Maser, E. Understanding oligomerization in 3alpha-hydroxysteroid dehydrogenase/carbonyl reductase from Comamonas testosteroni: an in silico approach and evidence for an active protein (2007), J. Biotechnol., 129, 131-139.
[Azzarello 2008] Azzarello, J.; Fung, K.M.; Lin, H.K. Tissue distribution of human AKR1C3 and rat homolog in adult genitourinary system (2008), J. Histochem. Cytochem., 56, 853-861.
[Wang 2008] Wang, S.; Yang, Q.; Fung, K.M.; Lin, H.K. AKR1C2 and AKR1C3 mediated prostaglandin D2 metabolism augments the PI3K/Akt proliferative signaling pathway in human prostate cancer cells (2008), Mol. Cell. Endocrinol., 289, 60-66.
[Stayrook 2008] Stayrook, K.R.; Rogers, P.M.; Savkur, R.S.; Wang, Y.; Su, C.; Varga, G.; Bu, X.; Wei, T.; Nagpal, S.; Liu, X.S.; Burris, T.P. Regulation of human 3 alpha-hydroxysteroid dehydrogenase (AKR1C4) expression by the liver X receptor alpha (2008), Mol. Pharmacol., 73, 607-612.
[Meyer 2008] Meyer, L.; Venard, C.; Schaeffer, V.; Patte-Mensah, C.; Mensah-Nyagan, A.G. The biological activity of 3alpha-hydroxysteroid oxido-reductase in the spinal cord regulates thermal and mechanical pain thresholds after sciatic nerve injury (2008), Neurobiol. Dis., 30, 30-41.
[Hwang 2009] Hwang, C.C.; Hsu, C.N.; Huang, T.J.; Chiou, S.J.; Hong, Y.R. Interactions across the interface contribute the stability of homodimeric 3alpha-hydroxysteroid dehydrogenase/carbonyl reductase (2009), Arch. Biochem. Biophys., 490, 36-41.
[Chang 2009] Chang, Y.H.; Huang, T.J.; Chuang, L.Y.; Hwang, C.C. Role of S114 in the NADH-induced conformational change and catalysis of 3alpha-hydroxysteroid dehydrogenase/carbonyl reductase from Comamonas testosteroni (2009), Biochim. Biophys. Acta, 1794, 1459-1466.
[Hidai 2009] Hidai, C.; Kitano, H.; Kokubun, S. The Del1 deposition domain can immobilize 3alpha-hydroxysteroid dehydrogenase in the extracellular matrix without interfering with enzymatic activity (2009), Bioprocess Biosyst. Eng., 32, 569-573.
[Xiong 2009a] Xiong, G.; Draus, E.; Luo, Y.; Maser, E. 3alpha-Hydroxysteroid dehydrogenase/carbonyl reductase as a tool for isolation and characterization of a new marine steroid degrading bacterial strain (2009), Chem. Biol. Interact., 178, 206-210.
[Xiong 2009b] Xiong, G.; Luo, Y.; Jin, S.; Maser, E. Cis- and trans-regulatory elements of 3alpha-hydroxysteroid dehydrogenase/carbonyl reductase as biosensor system for steroid determination in the environment (2009), Chem. Biol. Interact., 178, 215-220.
[Chang 2010] Chang, Y.H.; Wang, C.Z.; Chiu, C.C.; Chuang, L.Y.; Hwang, C.C. Contributions of active site residues to cofactor binding and catalysis of 3alpha-hydroxysteroid dehydrogenase/carbonyl reductase (2010), Biochim. Biophys. Acta, 1804, 235-241.
[Mundaca 2012] Mundaca, R.A.; Moreno-Guzman, M.; Eguilaz, M.; Yanez-Sedeno, P.; Pingarron, J.M. Enzyme biosensor for androsterone based on 3alpha-hydroxysteroid dehydrogenase immobilized onto a carbon nanotubes/ionic liquid/NAD+ composite electrode (2012), Talanta, 99, 697-702.
[Zhang 2014] Zhang, B.; Zhu, D.; Hu, X.; Zhou, M.; Shang, P.; Lin, S. Human 3-alpha hydroxysteroid dehydrogenase type 3 (3alpha-HSD3): The V54L mutation restricting the steroid alternative binding and enhancing the 20alpha-HSD activity (2014), J. Steroid Biochem. Mol. Biol., 141, 135-143.
[Zhang 2016] Zhang, B.; Hu, X.; Wang, X.; Theriault, J.; Zhu, D.; Shang, P.; Labrie, F.; Lin, S. Human 3alpha-hydroxysteroid dehydrogenase type 3: structural clues of 5alpha-DHT reverse binding and enzyme down-regulation decreasing MCF7 cell growth (2016), Biochem. J., 473, 1037-1046.
[Yang 2015] Yang, H.; Fang, Y.; Wang, Z.; Zhang, L. One step affinity recovery of 3alpha-hydroxysteroid dehydrogenase from cloned Escherichia coli (2015), J. Chromatogr. B, 991, 79-84.
[Yunes 2015] Yunes, R.; Casas, S.; Gaglio, E.; Cabrera, R. Progesterone exerts a neuromodulatory effect on turning behavior of hemiparkinsonian male rats: expression of 3alpha-hydroxysteroid oxidoreductase and allopregnanolone as suggestive of GABA A receptors involvement (2015), Parkinsons Dis., 2015, 431690.
[Hwang 2013] Hwang, C.C.; Chang, Y.H.; Lee, H.J.; Wang, T.P.; Su, Y.M.; Chen, H.W.; Liang, P.H. The catalytic roles of P185 and T188 and substrate-binding loop flexibility in 3alpha-hydroxysteroid dehydrogenase/carbonyl reductase from Comamonas testosteroni (2013), PLoS ONE, 8, e63594.
[Chen 2015] Chen, J.; Gao, X.; Hong, L.; Ma, L.; Li, Y. Expression, purification and functional characterization of a novel 3alpha-hydroxysteroid dehydrogenase from Pseudomonas aeruginosa (2015), Protein Expr. Purif., 115, 102-108.
[Shiota 2018] Shiota, A.; Inaba, S.; Oda, M. Effects of active site residues of 3alpha-hydroxysteroid dehydrogenase from Pseudomonas sp. b-0831 on its catalysis and cofactor binding (2018), Biosci. Biotechnol. Biochem., 82, 1702-1707 .
[Hwang 2017] Hwang, C.C.; Chang, P.R.; Wang, T.P. Contribution of remote substrate binding energy to the enzymatic rate acceleration for 3alpha-hydroxysteroid dehydrogenase/carbonyl reductase (2017), Chem. Biol. Interact., 276, 133-140 .
[Hwang 2019] Hwang, C.C.; Chang, P.R.; Hsieh, C.L.; Chou, Y.H.; Wang, T.P. Thermodynamic analysis of remote substrate binding energy in 3alpha-hydroxysteroid dehydrogenase/carbonyl reductase catalysis (2019), Chem. Biol. Interact., 302, 183-189 .
[Wu 2017] Wu, Y.; Li, L.; Zhou, S.; Shen, Q.; Lin, H.; Zhu, Q.; Sun, J.; Ge, R.S. Apigenin inhibits rat neurosteroidogenic 5alpha-reductase 1 and 3alpha-hydroxysteroid dehydrogenase (2017), Neurochem. Int., 110, 84-90 .
[Guo 2017] Guo, J.; Li, L.; Zhou, S.; Su, Y.; Li, X.; Sun, J.; Ge, R.S. Butylated hydroxyanisole alters rat 5alpha-reductase and 3alpha-hydroxysteroid dehydrogenase Implications for influences of neurosteroidogenesis (2017), Neurosci. Lett., 653, 132-138 .